6-Methoxymellein
KEGG compound C02381

Properties:
* Formula: C11H12O4
* Exact mass: 208.0736
* Mol weight: 208.21

Reactions:
* S-Adenosyl-L-methionine + 6-Hydroxymellein <=> S-Adenosyl-L-homocysteine + 6-Methoxymellein (R03934, EC 2.1.1.108)

Cross-references:
* CAS: 13410-15-6
* PubChem: 5423
* ChEBI: 2212
* KNApSAcK: C00003004
* NIKKAJI: J14.898I
